To Predict Anti-Inflammatory and Immunomodulatory Targets of Guizhi Decoction in Treating Asthma Based on Network Pharmacology, Molecular Docking, and Experimental Validation
To Predict Anti-Inflammatory and Immunomodulatory Targets of Guizhi Decoction in Treating Asthma Based on Network Pharmacology, Molecular Docking, and Experimental Validation. Rui Sun, et al. Evid Based Complement Alternat Med. 2021;2021:9033842. PMC8712140, F13

Representative pathway diagram. MAPK signaling pathway and NF-κB signaling pathway were the greater representative pathways in GZD against asthma based on the results of network pharmacology. The genes in red represented important targets verified in this study. The genes in green represented other genes in these pathways.

Possible Homo sapiens genes, matched automatically to the figure's text: CSF1, EDA, GRB2, EGFR, MAP3K7, TAB1, MAP3K14, AKT3, IKBKG, CHUK, IKBKB, PIK3CG, RAF1, NFKBIA, NFKB1, RELA, MAP2K1, MAP2K2, IL16, TNF
Possible Mus musculus genes, matched automatically to the figure's text: ras, Csf1, Eda, Grb2, Egfr, Map3k7, Tab1, Map3k14, Akt3, Ikbkg, Chuk, Ikbkb, Nras, Pik3cg, Raf1, Nfkbia, Nfkb1, Rela, Map2k1, Map2k2, Il16, Tnf, Mapk3
